indoxyl
Mus musculus, Comparative Toxicogenomics Database, MeSH C034082

Effects on cell and tissue processes:
- [Atrazine affects indole metabolic process] which results in increased abundance of indoxyl, in Liver (PMID 33485040)
- [[Azoxymethane co-treated with Dextran Sulfate] affects metabolic process] which results in decreased abundance of indoxyl, in Serum (PMID 32537472)
- Quercetin inhibits the reaction [[[Azoxymethane co-treated with Dextran Sulfate] affects metabolic process] which results in decreased abundance of indoxyl], in Serum (PMID 32537472)
